Regulated entity: MSR1
Type: protein
Organism: Homo sapiens
Identifier: P21757
Protein name: Macrophage scavenger receptor types I and II

Curated causal relations that act on it:
1. HOOK3 (Protein Hook homolog 3) down-regulates MSR1 by binding.
  Evidence (PMID 17237231; Homo sapiens, macrophage): We have identified a microtubule-binding protein, hook3, as a novel interacting partner of sr-a. / by transfecting small interfering rna targeting hook3, total and surface expression, receptor-mediated ligand uptake and protein stability of sr-a were significantly promoted, whereas the protein synthesis and maturation were not altered. We propose for the first time that hook3 may participate in the turnover of the endocytosed scavenger receptor